Alox15, arachidonate 15-lipoxygenase (Rattus norvegicus)
========================================================

Lipid-related gene in the LIPID MAPS Proteome Database (LMP012758). Gene ID 81639. UniProt Q02759.

Synonyms: 12-LOX; 15-LOX; Alox12; Alox12l;
Map Location: 10q24
EC Number: 1.13.11.33
Summary: demonstrates 12-lipoxygenase and some 15-lipoxygenase enzyme activity [RGD, Feb 2006]
Catalytic Activity: Arachidonate + O(2) = (5Z,8Z,10E,14Z)-(12S)- 12-hydroperoxyicosa-5,8,10,14-tetraenoate.
Catalytic Activity: Arachidonate + O(2) = (5Z,8Z,11Z,13E)-(15S)- 15-hydroperoxyicosa-5,8,11,13-tetraenoate.
Cofactor: Name=Fe cation; Xref=ChEBI:CHEBI:24875; Note=Binds 1 Fe cation per subunit.;
Function: Non-heme iron-containing dioxygenase that catalyzes the stereo-specific peroxidation of free and esterified polyunsaturated fatty acids generating a spectrum of bioactive lipid mediators. Converts arachidonic acid into 12- hydroperoxyeicosatetraenoic acid/12-HPETE and 15- hydroperoxyeicosatetraenoic acid/15-HPETE. Also converts linoleic acid to 13-hydroperoxyoctadecadienoic acid. May also act on (12S)- hydroperoxyeicosatetraenoic acid/(12S)-HPETE to produce hepoxilin A3. Probably plays an important role in the immune and inflammatory responses. Through the oxygenation of membrane-bound phosphatidylethanolamine in macrophages may favor clearance of apoptotic cells during inflammation by resident macrophages and prevent an autoimmune response associated with the clearance of apoptotic cells by inflammatory monocytes. In parallel, may regulate actin polymerization which is crucial for several biological processes, including macrophage function. May also regulate macrophage function through regulation of the peroxisome proliferator activated receptor signaling pathway. Finally, it is also involved in the cellular response to IL13/interleukin-13. In addition to its role in the immune and inflammatory responses, may play a role in epithelial wound healing in the cornea maybe through production of lipoxin A4. May also play a role in endoplasmic reticulum stress response and the regulation of bone mass. {ECO:0000269 PubMed:15123652, ECO:0000269 PubMed:23382512, ECO:0000269 PubMed:8117750, ECO:0000269 PubMed:8444196}.
Pathway: Lipid metabolism; hydroperoxy eicosatetraenoic acid biosynthesis.
Similarity: Belongs to the lipoxygenase family
Similarity: Contains 1 lipoxygenase domain. {ECO:0000255 PROSITE- ProRule:PRU00726}.
Similarity: Contains 1 PLAT domain. {ECO:0000255 PROSITE- ProRule:PRU00152}.
Subcellular Location: Cytoplasm, cytosol {ECO:0000269 PubMed:8117750}. Cell membrane ; Peripheral membrane protein . Lipid droplet . Note=Predominantly cytosolic; becomes enriched at membranes upon calcium binding. Translocates from the cytosol to the plasma membrane when stimulated by IL13/interleukin-13 and in macrophages binding apoptotic cells (By similarity)
Subunit: Interacts with PEBP1; in response to IL13/interleukin-13, prevents the interaction of PEBP1 with RAF1 to activate the ERK signaling cascade
Tissue Specificity: Detected in leukocytes, lung and aorta
KEGG pathways: Arachidonic acid metabolism; Linoleic acid metabolism; Metabolic pathways; Serotonergic synapse
GO function: arachidonate 12-lipoxygenase activity (IDA); arachidonate 15-lipoxygenase activity (IDA); hepoxilin A3 synthase activity (IDA); hepoxilin-epoxide hydrolase activity (IDA); iron ion binding (ISS); phosphatidylinositol-4,5-bisphosphate binding (ISS); potassium channel inhibitor activity (TAS)
GO process: apoptotic cell clearance (ISS); arachidonic acid metabolic process (IDA); bone mineralization (ISS); cellular response to calcium ion (ISS); cellular response to interleukin-13 (ISS); fatty acid oxidation (ISS); hepoxilin biosynthetic process (IDA); icosanoid biosynthetic process (NAS); lipoxin A4 biosynthetic process (ISS); lipoxygenase pathway (IDA); negative regulation of adaptive immune response (ISS); negative regulation of apoptotic process (ISS); negative regulation of cell volume (TAS); ossification (ISS); phosphatidylethanolamine biosynthetic process (ISS); positive regulation of actin filament polymerization (ISS); positive regulation of cell growth (ISS); positive regulation of cell proliferation (ISS); positive regulation of cell-substrate adhesion (ISS); positive regulation of ERK1 and ERK2 cascade (ISS); positive regulation of heterotypic cell-cell adhesion (IMP); regulation of engulfment of apoptotic cell (ISS); regulation of membrane potential (TAS); regulation of peroxisome proliferator activated receptor signaling pathway (ISS); response to endoplasmic reticulum stress (ISS); wound healing (ISS)
GO component: cytosol (IDA); extrinsic component of cytoplasmic side of plasma membrane (ISS); lipid particle (ISS); membrane (ISS); plasma membrane (ISS); sarcolemma (ISS)
Domains: Lipase/lipooxygenase, PLAT/LH2; Lipoxygenase; Lipoxygenase, C-terminal; Lipoxygenase, conserved site; Lipoxygenase, iron binding site; Lipoxygenase, mammalian; PLAT/LH2 domain